The Vascular Endothelial Growth Factor (VEGF) Family (TC 8.A.245)

Transporter Classification Database family. Class 8: Accessory Factors Involved in Transport; subclass 8.A: Auxiliary transport proteins.

The Vascular Endothelial Growth Factor (VEGF) Family Members participate in the induction of key genes involved in the response to hypoxia and in the induction of angiogenesis such as HIF1A (Katsman et al. 2022). It is also involved in protecting cells from hypoxia-mediated cell death. It is active in angiogenesis, vasculogenesis and endothelial cell growth (Lee et al. 2021), and induces permeabilization of blood vessels, while preventing the downregulation of KCC2 induced by axotomy in extraocular motoneurons (Capilla-López et al. 2024). The potassium-chloride cotransporter KCC2 is the main extruder of Cl- in neurons. It plays a fundamental role in the activity of the inhibitory neurotransmitters (GABA and glycine) since low levels of KCC2 promote intracellular Cl- accumulation, leading to the depolarizing activity of GABA and glycine. (See 2.A.30.1.14 and 18 for KCC2 descriptions.)